Organism: Saccharomyces cerevisiae S288C
Source: YHTP2008, clusters from affinity purification and mass spectrometry

Subunits:
1. CCS1
2. SOD1

Related known complex: Sod1p-Ccs1p complex

Complex: High-throughput cluster 216